TRAF3IP2 (TRAF3 interacting protein 2)
Signalling relations curated in SPIKE. Organism: Homo sapiens.

Interacts with: MDFI (IP) [PMID 16189514, 16713569]; IKBKG (IP) [PMID 16189514]; TRAF6 (IP) [PMID 16189514]; TRAF2 (IP) [PMID 16189514, 16713569]; GSN [PMID 12732734]; CD40 (IP) [PMID 16189514]